Kinetic measurements of one enzymatic reaction
Sus scrofa: carboxylesterase (EC 3.1.1.1), Q29550. Source: Nucleoside ester prodrug substrate specificity of liver carboxylesterase (PMID 16223870).
  forward direction; tissue liver; pH 7.4, 37 °C; kcat/Km(L-Phenylalanine benzyl ester) 998.3 M^-1 s^-1, Km(L-Phenylalanine benzyl ester) 8e-05 ± 3e-05 M, concentration(unknown compound) 0.00138 mg/ml, concentration(L-Phenylalanine benzyl ester) 7.8e-05 to 0.005 M, Vmax 0.0001207 ± 3.333e-07 mol s^-1 g^-1, kcat 0.07833 ± 0.008333 s^-1

Reaction: H2O + L-Phenylalanine benzyl ester <-> L-Phenylalanine + Benzol (SABIO-RK)
MetaNetX Reaction: MNXR131327